Relations of Homo sapiens FIS1 in Comparative Toxicogenomics Database, through Pathway Commons
Gene-to-gene relations here were derived automatically, often by joining two papers through a shared chemical. They need not mean that one gene acts on the other.

FIS1 has its expression controlled by BMAL1 [PMID 29061316, 30316844]; MAOA [PMID 35202708]; PON1 [PMID 21673326]; UBB.
FIS1 has its state changed by AQP7 [PMID 11972053, 32406909]; AQP9 [PMID 11972053, 19341753, 32406909]; AS3MT [PMID 28537708, 32406909]; CTSL [PMID 23968587, 32406909]; GSTO1 [PMID 16930657, 32406909]; PNP [PMID 12928150, 19248796, 32406909]; SLCO1B1 [PMID 16479312, 32406909].
FIS1 is affected by (+)-epicatechin-3-O-gallate [PMID 29061316]; (-)-epigallocatechin 3-gallate [PMID 29061316]; 2,2',4,4'-Tetrabromodiphenyl ether [PMID 30714368, 31675489]; 2,4,6-tribromophenol [PMID 31675489]; 2,4-dibromophenyl 2,4,6-tribromophenyl ether [PMID 31675489]; 3,3',5,5'-tetrabromobisphenol A [PMID 31675489]; 3-chloropropane-1,2-diol [PMID 33651226, 35149085]; 4,4'-sulfonyldiphenol [PMID 31945527]; 4-phenylbutyric acid [PMID 33651226]; Angiotensin II [PMID 38230784]; Bisphenol B [PMID 34186270]; Glucose [PMID 33962019]; Lactic Acid [PMID 30851411]; N-acetyl-L-cysteine [PMID 37084995]; N-benzyloxycarbonyl-L-leucyl-L-leucyl-L-leucinal [PMID 20164189]; Polystyrenes [PMID 37084995]; Resveratrol [PMID 21224254]; Selenium [PMID 19244175]; Vitamin E [PMID 19244175]; aristolochic acid A [PMID 33212167]; arsenite(3-) [PMID 32406909]; atrazine [PMID 22378314]; benzo[a]pyrene [PMID 27901495]; bisphenol A [PMID 31675489, 37567409]; cadmium atom [PMID 35301059].
FIS1 is affected by cannabidiol [PMID 27714895]; carnosic acid [PMID 31705926]; clorgyline [PMID 35202708]; cobalt dichloride [PMID 19376846]; desferrioxamine B [PMID 33962019]; diosgenin [PMID 35149085]; diuron [PMID 21551480, 35967413]; doxorubicin [PMID 29385562]; efavirenz [PMID 28940366]; fenofibrate [PMID 32730863]; fructose [PMID 32730863]; gallic acid [PMID 29061316]; gallocatechin [PMID 29061316]; hexadecanoic acid [PMID 32369900, 32730863]; hydralazine [PMID 17183730]; hydrogen peroxide [PMID 29061316, 30316844, 35202708]; ivermectin [PMID 32959892]; melatonin [PMID 33962019]; oleic acid [PMID 32369900]; oxidopamine [PMID 31705926]; paracetamol [PMID 25704631, 33387578]; phenobarbital [PMID 19159669]; polyphenol [PMID 30316844]; sarpogrelate [PMID 35202708]; sulforaphane [PMID 27993529].
FIS1 is affected by temozolomide [PMID 31758290]; tert-butyl hydroperoxide [PMID 15336504]; tetrachloromethane [PMID 35202708]; thapsigargin [PMID 28940366]; valproic acid [PMID 17183730, 25979313, 29154799].
FIS1 is in a complex with G3BP1.